Reaction: N-acetyl-alpha-D-galactosaminyl-diphospho-ditrans,octacis-undecaprenol + UDP-N-acetyl-alpha-D-galactosamine + 2 UDP-alpha-D-galactose + dTDP-alpha-D-glucose = Cytoplasmic O antigen group O:66 repeat unit on undecaprenyl diphosphate carrier + 3 UDP + dTDP
Not balanced or not checked.
Compounds:
- N-acetyl-alpha-D-galactosaminyl-diphospho-ditrans,octacis-undecaprenol (MNXM1094356; biggM:udcdpgalnac)
- UDP-N-acetyl-alpha-D-galactosamine (MNXM1100890; chebi:67138), C17H25N3O17P2, charge -2, SMILES CC(=O)N[C@H]1[C@@H](OP(=O)([O-])OP(=O)([O-])OC[C@H]2O[C@@H](N3C=CC(=O)NC3=O)[C@H](O)[C@@H]2O)O[C@H](CO)[C@H](O)[C@@H]1O
- UDP-alpha-D-galactose (MNXM1104754; chebi:66914), C15H22N2O17P2, charge -2, SMILES O=C1C=CN([C@@H]2O[C@H](COP(=O)([O-])OP(=O)([O-])O[C@H]3O[C@H](CO)[C@H](O)[C@H](O)[C@H]3O)[C@@H](O)[C@H]2O)C(=O)N1
- dTDP-alpha-D-glucose (MNXM1105949; chebi:57477), C16H24N2O16P2, charge -2, SMILES CC1=CN([C@H]2C[C@H](O)[C@@H](COP(=O)([O-])OP(=O)([O-])O[C@H]3O[C@H](CO)[C@@H](O)[C@H](O)[C@H]3O)O2)C(=O)NC1=O
- Cytoplasmic O antigen group O:66 repeat unit on undecaprenyl diphosphate carrier (MNXM1094358; biggM:udcdpgalnac_a1_3_b1_3_glc_a1_4_gal_a1_6_gal)
- UDP (MNXM1102128; chebi:58223), C9H11N2O12P2, charge -3, SMILES O=C1C=CN([C@@H]2O[C@H](COP(=O)([O-])OP(=O)([O-])[O-])[C@@H](O)[C@H]2O)C(=O)N1
- dTDP (MNXM152; chebi:58369), C10H13N2O11P2, charge -3, SMILES CC1=CN([C@H]2C[C@H](O)[C@@H](COP(=O)([O-])OP(=O)([O-])[O-])O2)C(=O)NC1=O

The same reaction in each source database:
- BiGG: DTDP C10H13N2O11P2 + 3 UDP C9H11N2O12P2 + Cytoplasmic O antigen group O:66 repeat unit on undecaprenyl diphosphate carrier = DTDPglucose + 2 UDPgalactose + UDP-N-acetyl-D-galactosamine + N-acetyl-alpha-D-galactosaminyl-diphospho-ditrans,octacis-undecaprenol

Names: Lumped glycosyltransferase reactions group O:66: acetyl-glucosaminyltransferase, glucosyltransferase, galactosyltransferase

Source identifiers: BiGG GTLOA66
MetaNetX MNXR157958
